TDP2 (Homo sapiens): relations recorded in PhosphoSitePlus

TDP2 has its phosphorylation controlled by ACVR1B [PMID 18039968]; MAPK6 [PMID 26701725].